# 4alpha-Methyl-5alpha-ergosta-8,14,24(28)-trien-3beta-ol
KEGG compound C11508
Also called: Delta8,14-Sterol

[Properties]
- Formula: C29H46O
- Exact mass: 410.3549
- Mol weight: 410.67

[Reactions]
- Obtusifoliol + 3 [Reduced NADPH---hemoprotein reductase] + 3 Oxygen <=> 4alpha-Methyl-5alpha-ergosta-8,14,24(28)-trien-3beta-ol + Formate + 3 [Oxidized NADPH---hemoprotein reductase] + 4 H2O (R05731, EC 1.14.14.154)
- 4alpha-Methyl-5alpha-ergosta-8,14,24(28)-trien-3beta-ol + NADPH + H+ <=> 4alpha-Methylfecosterol + NADP+ (R07483, EC 1.3.1.70)

[Pathways]
- Steroid biosynthesis (map00100)
- Metabolic pathways (map01100)
- Biosynthesis of secondary metabolites (map01110)

[Modules]
- Phytosterol biosynthesis, squalene 2,3-epoxide => campesterol/sitosterol (M00917)

[Classification]
- Lipids > ST  Sterol lipids > ST01 Sterols > ST0103 Ergosterols and C24-methyl derivatives

[Cross-references]
- PubChem: 13678
- ChEBI: 30109
- LIPIDMAPS: LMST01031020
- KNApSAcK: C00007523
- J-GLOBAL: J2.774.817A
